Beta catenin degradation signaling (Canonical) ( Canonical Wnt signaling pathway Diagram )
Source: INOH, through Pathway Commons. Organism: Homo sapiens.
Genes (8): APC, AXIN1, AXIN2, BTRC, CTNNB1, CUL1, GSK3B, SKP1
Pathway Commons derived these pairs by rule from the database's reactions. Any PMIDs belong to those reactions, and may not test the pair. Where INOH names a whole class, such as kinases, every member is listed, tested or not.

Binary relations derived from the pathway's reactions:
Each of BTRC, CUL1, SKP1 changes the state of CTNNB1 [PMID 10072378, 10074433, 10228155, 15473860, 16849322, 18929646 and 1 more].
GSK3B changes the state of CTNNB1 [PMID 8666229, 9065402, 9233789, 9312064, 9482734, 9990852 and 126 more].
GSK3B controls phosphorylation of CTNNB1 [PMID 8666229, 9065402, 9233789, 9312064, 9482734, 9990852 and 117 more].
Found in complexes with one another: APC, AXIN1, CTNNB1, GSK3B [PMID 10906131, 11157977, 11818547, 14681455, 15972957, 16188939 and 5 more].
Found in complexes with one another: APC, AXIN2, CTNNB1, GSK3B [PMID 14681455, 23169527, 25200911].
Found in complexes with one another: BTRC, CUL1, SKP1 [PMID 9736735, 9990852, 10097128, 10230406, 10471509, 10644755 and 100 more].